Organism: Salmonella dublin (strain CT_02021853)

Sub-pathway: L-isoleucine from 2-oxobutanoate
Step 2 of 4: Ketol-acid reductoisomerase (NADP(+)), gene ilvC (SeD_A4299), UniProt B5FN70, EC 1.1.1.86
  (2R)-2,3-dihydroxy-3-methylbutanoate + NADP(+) = (2S)-2-acetolactate + NADPH + H(+) [RHEA:22068]
  (2R,3R)-2,3-dihydroxy-3-methylpentanoate + NADP(+) = (S)-2-ethyl-2-hydroxy-3-oxobutanoate + NADPH + H(+) [RHEA:13493]
  Cofactors: Mg(2+)
  Evidence for the pathway: by sequence model
Step 3 of 4: Dihydroxy-acid dehydratase, gene ilvD (SeD_A4294), UniProt B5FN65, EC 4.2.1.9
  (2R)-2,3-dihydroxy-3-methylbutanoate => 3-methyl-2-oxobutanoate + H2O [RHEA:24809]
  (2R,3R)-2,3-dihydroxy-3-methylpentanoate => (S)-3-methyl-2-oxopentanoate + H2O [RHEA:27694]
  Cofactors: [2Fe-2S] cluster, Mg(2+)
  Function: Functions in the biosynthesis of branched-chain amino acids. Catalyzes the dehydration of (2R,3R)-2,3-dihydroxy-3-methylpentanoate (2,3-dihydroxy-3-methylvalerate) into 2-oxo-3-methylpentanoate (2-oxo-3-methylvalerate) and of (2R)-2,3-dihydroxy-3-methylbutanoate (2,3-dihydroxyisovalerate) into 2-oxo-3-methylbutanoate (2-oxoisovalerate), the penultimate precursor to L-isoleucine and L-valine, respectively.
  Evidence for the pathway: by sequence model

Pathway: L-isoleucine biosynthesis (amino-acid biosynthesis) in Salmonella dublin (strain CT_02021853).
